OR6P1: pathway-derived functional interactions
Reactome functional interaction network. Organism: Homo sapiens.

OR6P1 is functionally linked, without direction, to [same complex, shared input] GNAL, GNB1, GNG13.